Drug: Acetazolamide (JP18/USP/INN)
KEGG drug D00218
Also called: Diamox (TN)

Properties:
Formula: C4H6N4O3S2
Exact mass: 221.9881
Mol weight: 222.25

Efficacy:
Antiglaucoma, Carbonic anhydrase inhibitor

Diseases:
Chronic simple (open-angle) glaucoma

Pathways of the targets:
Proximal tubule bicarbonate reclamation (hsa04964)

Class:
Cardiovascular agent
DG01534  Carbonic anhydrase inhibitor
Ophthalmic agent
DG03201  Intraocular pressure lowering agent

Products:
ACETAZOLAMIDE (A-S Medication Solutions), ACETAZOLAMIDE (A-S Medication Solutions), ACETAZOLAMIDE (A-S Medication Solutions), ACETAZOLAMIDE (A-S Medication Solutions), ACETAZOLAMIDE (ANI Pharmaceuticals), ACETAZOLAMIDE (Aarkish Pharmaceuticals NJ), ACETAZOLAMIDE (Accord Healthcare), ACETAZOLAMIDE (Advagen Pharma), ACETAZOLAMIDE (Ajanta Pharma USA), ACETAZOLAMIDE (Alembic Pharmaceuticals Limited), ACETAZOLAMIDE (Alembic Pharmaceuticals), ACETAZOLAMIDE (American Health Packaging), ACETAZOLAMIDE (Aurobindo Pharma Limited), ACETAZOLAMIDE (AvKARE), ACETAZOLAMIDE (AvPAK), ACETAZOLAMIDE (Bryant Ranch Prepack), ACETAZOLAMIDE (Bryant Ranch Prepack), ACETAZOLAMIDE (Bryant Ranch Prepack), ACETAZOLAMIDE (Bryant Ranch Prepack), ACETAZOLAMIDE (Bryant Ranch Prepack), ACETAZOLAMIDE (Bryant Ranch Prepack), ACETAZOLAMIDE (Chartwell RX), ACETAZOLAMIDE (Chartwell RX), ACETAZOLAMIDE (Eywa Pharma), ACETAZOLAMIDE (Heritage Pharmaceuticals Inc. d/b/a Avet Pharmaceuticals), ACETAZOLAMIDE (Heritage Pharmaceuticals Inc. d/b/a Avet Pharmaceuticals), ACETAZOLAMIDE (Ingenus Pharmaceuticals), ACETAZOLAMIDE (Lifestar Pharma LLC), ACETAZOLAMIDE (Major Pharmaceuticals), ACETAZOLAMIDE (Marlex Pharmaceuticals), ACETAZOLAMIDE (Northwind Pharmaceuticals), ACETAZOLAMIDE (Nostrum Laboratories), ACETAZOLAMIDE (NuCare Pharmaceuticals), ACETAZOLAMIDE (NuCare Pharmaceuticals), ACETAZOLAMIDE (NuCare Pharmaceuticlas), ACETAZOLAMIDE (PD-Rx Pharmaceuticals), ACETAZOLAMIDE (PD-Rx Pharmaceuticals), ACETAZOLAMIDE (PD-Rx Pharmaceuticals), ACETAZOLAMIDE (Proficient Rx LP), ACETAZOLAMIDE (Strides Pharma Science Limited), ACETAZOLAMIDE (Sun Pharmaceutical Industries), ACETAZOLAMIDE (TRUPHARMA), ACETAZOLAMIDE (Viona Pharmaceuticals), ACETAZOLAMIDE (Westminster Pharmaceuticals), ACETAZOLAMIDE (Zydus Lifesciences Limited), ACETAZOLAMIDE (Zydus Lifesciences Limited), ACETAZOLAMIDE (Zydus Pharmaceuticals (USA)), ACETAZOLAMIDE (Zydus Pharmaceuticals (USA)), ACETAZOLAMIDE EXTENDED-RELEASE (AvPAK), ACETAZOLAMIDE EXTENDED-RELEASE (Micro Labs Limited)

Classification:
Anatomical Therapeutic Chemical (ATC) classification > S SENSORY ORGANS > S01 OPHTHALMOLOGICALS > S01E ANTIGLAUCOMA PREPARATIONS AND MIOTICS > S01EC Carbonic anhydrase inhibitors > S01EC01 Acetazolamide
USP drug classification > Cardiovascular Agents > Cardiovascular Agents, Other > Acetazolamide
USP drug classification > Ophthalmic Agents > Intraocular Pressure Lowering Agents > Carbonic Anhydrase Inhibitors, Ophthalmic > Acetazolamide
Therapeutic category of drugs in Japan > 2  Agents affecting individual organs > 21  Cardiovascular agents > 213  Diuretics > 2134  Carbonic anhydrase inhibitors
Drug groups > Cardiovascular agent > DG01534  Carbonic anhydrase inhibitor > DG01134  Acetazolamide
Drug groups > Ophthalmic agent > DG03201  Intraocular pressure lowering agent > DG01134  Acetazolamide
Drug classes > Ophthalmic agent > DG03201  Intraocular pressure lowering agent
Target-based classification of drugs > Enzymes > Lyases (EC4) > Aldehyde-lyases > CA
Drugs listed in the Japanese Pharmacopoeia > Chemicals

Comment:
Sulfonamide derivative
Diuretic action
Same as: C06805
Therapeutic category: 2134
ATC code: S01EC01
Chemical structure group: DG01134
Product (DG01134): D00218<JP/US> D01196<JP/US>

Cross-references:
CAS: 59-66-5
PubChem: 7847285
ChEBI: 27690
PDB-CCD: AZM[PDBj]
LigandBox: D00218
NIKKAJI: J1.395A
